A human gene variant entry

[Variations]
- mutations; OmimVar: 605907

[Networks]
- N-Glycan biosynthesis (nt06015)

[Diseases]
- Congenital disorders of glycosylation type I (H00118)

This variant is ALG1 deficiency.
KEGG variant 56052v1, Homo sapiens
Type: Loss of function
Gene: ALG1  ALG1 chitobiosyldiphosphodolichol beta-mannosyltransferase

[References]
- Kranz C et al. Congenital disorder of glycosylation type Ik (CDG-Ik): a defect of mannosyltransferase I. Am J Hum Genet 74:545-51 (2004) PMID:14973782
